Pign (MGI:MGI:1351629)
GO-CAM causal activity model. Organism: Mus musculus.

Annotated activities:
- Pign has mannose-ethanolamine phosphotransferase activity [PMID 10574991]
- Pign acts in GPI anchor biosynthetic process [PMID 10574991]
Other statements:
- Pign (active in endoplasmic reticulum membrane) [PMID 10574991]